Caption: Testicular cancer care pathway. Abbreviations: AFP alpha-fetoprotein, bhCG beta-human chorionic gonadotropin, BEP bleomycin/etoposide/cisplatin, C/A/P chest/abdomen/pelvis, CBOP carboplatin, bleomycin, vincristine, and cisplatin, CT computed tomography, EP etoposide/cisplatin, FSH Follicle-stimulating hormone, HIV human immunodeficiency virus, HBV hepatitis B virus, HCV hepatitis C virus, i-s inguinoscrotal, LDH lactate dehydrogenase, LH luteinizing hormone, med 1° medistinal primary, NSGCT non-seminoma germ cell tumour, PET positron emission tomography, RP 1° retroperitoneal primary, RPLND retroperitoneal lymph node dissection, RT radiotherapy, Te21 trial to compare Taxol-BEP vs BEP alone in intermediate prognosis disease, Te23 trial comparing CBOP BEP combinations in poor prognosis with BEP, TRISST TRial of imaging and schedule in seminoma testis, UK United Kingdom, USA United States of America, Yrs years
Paper: Urological cancer care pathways: development and use in the context of systematic reviews and clinical practice guidelines. Sara Jane MacLennan, et al. World J Urol. 2011 Jun;29(3):291-301. PMC3099176, F7
Pathway figure: Testicular cancer care pathway
